methylquercetin biosynthesis

Source: MetaCyc pathway diagram

Processes:
1. quercetin + SAM => isorhamnetin + SAH + H+
   catalysed by: flavonol 3'-O-methyltransferase; flavonol 3'/5'-methyltransferase; phenylpropanoid/flavonoid O-methyltransferase (needs or is activated by Ca2+, Zn2+, Co2+, Mg2+) (inhibited by Cu2+); AT4G26220; COMT (inhibited by p-chloromercuribenzoate, Ni2+); phenylpropanoid/flavonoid 3'-O-methyltransferase
2. SAM + quercetin => SAH + H+ + 3-O-methylquercetin
   catalysed by: flavonol 3-O-methyltransferase; quercetin 3-O-methyltransferase (inhibited by p-chloromercuribenzoate, 3-O-methylquercetin, N-ethylmaleimide, SAH)

Identifier: PWY-6064
